ICD-10 International Classification of Diseases (part 7 of 14)
KEGG BRITE hierarchy br08410

14. Diseases of the genitourinary system (N00-N99)
    N15.1  Renal and perinephric abscess
    N15.8  Other specified renal tubulo-interstitial diseases
    N15.9  Renal tubulo-interstitial disease, unspecified
  N16  Renal tubulo-interstitial disorders in diseases classified elsewhere
    N16.0  Renal tubulo-interstitial disorders in infectious and parasitic diseases classified elsewhere
    N16.1  Renal tubulo-interstitial disorders in neoplastic diseases
    N16.2  Renal tubulo-interstitial disorders in blood diseases and disorders involving the immune mechanism
    N16.3  Renal tubulo-interstitial disorders in metabolic diseases
    N16.4  Renal tubulo-interstitial disorders in systemic connective tissue disorders
    N16.5  Renal tubulo-interstitial disorders in transplant rejection
    N16.8  Renal tubulo-interstitial disorders in other diseases classified elsewhere
N17-N19  Renal failure
  N17  Acute renal failure
    N17.0  Acute renal failure with tubular necrosis
    N17.1  Acute renal failure with acute cortical necrosis
    N17.2  Acute renal failure with medullary necrosis
    N17.8  Other acute renal failure
    N17.9  Acute renal failure, unspecified
  N18  Chronic kidney disease
    N18.1  Chronic kidney disease, stage 1
    N18.2  Chronic kidney disease, stage 2
    N18.3  Chronic kidney disease, stage 3
    N18.4  Chronic kidney disease, stage 4
    N18.5  Chronic kidney disease, stage 5
    N18.9  Chronic kidney disease, unspecified
  N19  Unspecified kidney failure
N20-N23  Urolithiasis
  N20  Calculus of kidney and ureter
    N20.0  Calculus of kidney
    N20.1  Calculus of ureter
    N20.2  Calculus of kidney with calculus of ureter
    N20.9  Urinary calculus, unspecified
  N21  Calculus of lower urinary tract
    N21.0  Calculus in bladder
    N21.1  Calculus in urethra
    N21.8  Other lower urinary tract calculus
    N21.9  Calculus of lower urinary tract, unspecified
  N22  Calculus of urinary tract in diseases classified elsewhere
    N22.0  Urinary calculus in schistosomiasis [bilharziasis]
    N22.8  Calculus of urinary tract in other diseases classified elsewhere
  N23  Unspecified renal colic
N25-N29  Other disorders of kidney and ureter
  N25  Disorders resulting from impaired renal tubular function
    N25.0  Renal osteodystrophy
    N25.1  Nephrogenic diabetes insipidus
    N25.8  Other disorders resulting from impaired renal tubular function
    N25.9  Disorder resulting from impaired renal tubular function, unspecified
  N26  Unspecified contracted kidney
  N27  Small kidney of unknown cause
    N27.0  Small kidney, unilateral
    N27.1  Small kidney, bilateral
    N27.9  Small kidney, unspecified
  N28  Other disorders of kidney and ureter, not elsewhere classified
    N28.0  Ischaemia and infarction of kidney
    N28.1  Cyst of kidney, acquired
    N28.8  Other specified disorders of kidney and ureter
    N28.9  Disorder of kidney and ureter, unspecified
  N29  Other disorders of kidney and ureter in diseases classified elsewhere
    N29.0  Late syphilis of kidney
    N29.1  Other disorders of kidney and ureter in infectious and parasitic diseases classified elsewhere
    N29.8  Other disorders of kidney and ureter in other diseases classified elsewhere
N30-N39  Other diseases of urinary system
  N30  Cystitis
    N30.0  Acute cystitis
    N30.1  Interstitial cystitis (chronic)
    N30.2  Other chronic cystitis
    N30.3  Trigonitis
    N30.4  Irradiation cystitis
    N30.8  Other cystitis
    N30.9  Cystitis, unspecified
  N31  Neuromuscular dysfunction of bladder, not elsewhere classified
    N31.0  Uninhibited neuropathic bladder, not elsewhere classified
    N31.1  Reflex neuropathic bladder, not elsewhere classified
    N31.2  Flaccid neuropathic bladder, not elsewhere classified
    N31.8  Other neuromuscular dysfunction of bladder
    N31.9  Neuromuscular dysfunction of bladder, unspecified
  N32  Other disorders of bladder
    N32.0  Bladder-neck obstruction
    N32.1  Vesicointestinal fistula
    N32.2  Vesical fistula, not elsewhere classified
    N32.3  Diverticulum of bladder
    N32.4  Rupture of bladder, nontraumatic
    N32.8  Other specified disorders of bladder
    N32.9  Bladder disorder, unspecified
  N33  Bladder disorders in diseases classified elsewhere
    N33.0  Tuberculous cystitis
    N33.8  Bladder disorders in other diseases classified elsewhere
  N34  Urethritis and urethral syndrome
    N34.0  Urethral abscess
    N34.1  Nonspecific urethritis
    N34.2  Other urethritis
    N34.3  Urethral syndrome, unspecified
  N35  Urethral stricture
    N35.0  Post-traumatic urethral stricture
    N35.1  Postinfective urethral stricture, not elsewhere classified
    N35.8  Other urethral stricture
    N35.9  Urethral stricture, unspecified
  N36  Other disorders of urethra
    N36.0  Urethral fistula
    N36.1  Urethral diverticulum
    N36.2  Urethral caruncle
    N36.3  Prolapsed urethral mucosa
    N36.8  Other specified disorders of urethra
    N36.9  Urethral disorder, unspecified
  N37  Urethral disorders in diseases classified elsewhere
    N37.0  Urethritis in diseases classified elsewhere
    N37.8  Other urethral disorders in diseases classified elsewhere
  N39  Other disorders of urinary system
    N39.0  Urinary tract infection, site not specified
    N39.1  Persistent proteinuria, unspecified
    N39.2  Orthostatic proteinuria, unspecified
    N39.3  Stress incontinence
    N39.4  Other specified urinary incontinence
    N39.8  Other specified disorders of urinary system
    N39.9  Disorder of urinary system, unspecified
N40-N51  Diseases of male genital organs
  N40  Hyperplasia of prostate
  N41  Inflammatory diseases of prostate
    N41.0  Acute prostatitis
    N41.1  Chronic prostatitis
    N41.2  Abscess of prostate
    N41.3  Prostatocystitis
    N41.8  Other inflammatory diseases of prostate
    N41.9  Inflammatory disease of prostate, unspecified
  N42  Other disorders of prostate
    N42.0  Calculus of prostate
    N42.1  Congestion and haemorrhage of prostate
    N42.2  Atrophy of prostate
    N42.3  Dysplasia of prostate
    N42.8  Other specified disorders of prostate
    N42.9  Disorder of prostate, unspecified
  N43  Hydrocele and spermatocele
    N43.0  Encysted hydrocele
    N43.1  Infected hydrocele
    N43.2  Other hydrocele
    N43.3  Hydrocele, unspecified
    N43.4  Spermatocele
  N44  Torsion of testis
  N45  Orchitis and epididymitis
    N45.0  Orchitis, epididymitis and epididymo-orchitis with abscess
    N45.9  Orchitis, epididymitis and epididymo-orchitis without abscess
  N46  Male infertility
  N47  Redundant prepuce, phimosis and paraphimosis
  N48  Other disorders of penis
    N48.0  Leukoplakia of penis
    N48.1  Balanoposthitis
    N48.2  Other inflammatory disorders of penis
    N48.3  Priapism
    N48.4  Impotence of organic origin
    N48.5  Ulcer of penis
    N48.6  Induratio penis plastica
    N48.8  Other specified disorders of penis
    N48.9  Disorder of penis, unspecified
  N49  Inflammatory disorders of male genital organs, not elsewhere classified
    N49.0  Inflammatory disorders of seminal vesicle
    N49.1  Inflammatory disorders of spermatic cord, tunica vaginalis and vas deferens
    N49.2  Inflammatory disorders of scrotum
    N49.8  Inflammatory disorders of other specified male genital organs
    N49.9  Inflammatory disorder of unspecified male genital organ
  N50  Other disorders of male genital organs
    N50.0  Atrophy of testis
    N50.1  Vascular disorders of male genital organs
    N50.8  Other specified disorders of male genital organs
    N50.9  Disorder of male genital organs, unspecified
  N51  Disorders of male genital organs in diseases classified elsewhere
    N51.0  Disorders of prostate in diseases classified elsewhere
    N51.1  Disorders of testis and epididymis in diseases classified elsewhere
    N51.2  Balanitis in diseases classified elsewhere
    N51.8  Other disorders of male genital organs in diseases classified elsewhere
N60-N64  Disorders of breast
  N60  Benign mammary dysplasia
    N60.0  Solitary cyst of breast
    N60.1  Diffuse cystic mastopathy
    N60.2  Fibroadenosis of breast
    N60.3  Fibrosclerosis of breast
    N60.4  Mammary duct ectasia
    N60.8  Other benign mammary dysplasias
    N60.9  Benign mammary dysplasia, unspecified
  N61  Inflammatory disorders of breast
  N62  Hypertrophy of breast
  N63  Unspecified lump in breast
  N64  Other disorders of breast
    N64.0  Fissure and fistula of nipple
    N64.1  Fat necrosis of breast
    N64.2  Atrophy of breast
    N64.3  Galactorrhoea not associated with childbirth
    N64.4  Mastodynia
    N64.5  Other signs and symptoms in breast
    N64.8  Other specified disorders of breast
    N64.9  Disorder of breast, unspecified
N70-N77  Inflammatory diseases of female pelvic organs
  N70  Salpingitis and oophoritis
    N70.0  Acute salpingitis and oophoritis
    N70.1  Chronic salpingitis and oophoritis
    N70.9  Salpingitis and oophoritis, unspecified
  N71  Inflammatory disease of uterus, except cervix
    N71.0  Acute inflammatory disease of uterus
    N71.1  Chronic inflammatory disease of uterus
    N71.9  Inflammatory disease of uterus, unspecified
  N72  Inflammatory disease of cervix uteri
  N73  Other female pelvic inflammatory diseases
    N73.0  Acute parametritis and pelvic cellulitis
    N73.1  Chronic parametritis and pelvic cellulitis
    N73.2  Unspecified parametritis and pelvic cellulitis
    N73.3  Female acute pelvic peritonitis
    N73.4  Female chronic pelvic peritonitis
    N73.5  Female pelvic peritonitis, unspecified
    N73.6  Female pelvic peritoneal adhesions
    N73.8  Other specified female pelvic inflammatory diseases
    N73.9  Female pelvic inflammatory disease, unspecified
  N74  Female pelvic inflammatory disorders in diseases classified elsewhere
    N74.0  Tuberculous infection of cervix uteri
    N74.1  Female tuberculous pelvic inflammatory disease
    N74.2  Female syphilitic pelvic inflammatory disease
    N74.3  Female gonococcal pelvic inflammatory disease
    N74.4  Female chlamydial pelvic inflammatory disease
    N74.8  Female pelvic inflammatory disorders in other diseases classified elsewhere
  N75  Diseases of Bartholin gland
    N75.0  Cyst of Bartholin gland
    N75.1  Abscess of Bartholin gland
    N75.8  Other diseases of Bartholin gland
    N75.9  Disease of Bartholin gland, unspecified
  N76  Other inflammation of vagina and vulva
    N76.0  Acute vaginitis
    N76.1  Subacute and chronic vaginitis
    N76.2  Acute vulvitis
    N76.3  Subacute and chronic vulvitis
    N76.4  Abscess of vulva
    N76.5  Ulceration of vagina
    N76.6  Ulceration of vulva
    N76.8  Other specified inflammation of vagina and vulva
  N77  Vulvovaginal ulceration and inflammation in diseases classified elsewhere
    N77.0  Ulceration of vulva in infectious and parasitic diseases classified elsewhere
    N77.1  Vaginitis, vulvitis and vulvovaginitis in infectious and parasitic diseases classified elsewhere
    N77.8  Vulvovaginal ulceration and inflammation in other diseases classified elsewhere
N80-N98  Noninflammatory disorders of female genital tract
  N80  Endometriosis
    N80.0  Endometriosis of uterus
    N80.1  Endometriosis of ovary
    N80.2  Endometriosis of fallopian tube
    N80.3  Endometriosis of pelvic peritoneum
    N80.4  Endometriosis of rectovaginal septum and vagina
    N80.5  Endometriosis of intestine
    N80.6  Endometriosis in cutaneous scar
    N80.8  Other endometriosis
    N80.9  Endometriosis, unspecified
  N81  Female genital prolapse
    N81.0  Female urethrocele
    N81.1  Cystocele
    N81.2  Incomplete uterovaginal prolapse
    N81.3  Complete uterovaginal prolapse
    N81.4  Uterovaginal prolapse, unspecified
    N81.5  Vaginal enterocele
    N81.6  Rectocele
    N81.8  Other female genital prolapse
    N81.9  Female genital prolapse, unspecified
  N82  Fistulae involving female genital tract
    N82.0  Vesicovaginal fistula
    N82.1  Other female urinary-genital tract fistulae
    N82.2  Fistula of vagina to small intestine
    N82.3  Fistula of vagina to large intestine
    N82.4  Other female intestinal-genital tract fistulae
    N82.5  Female genital tract-skin fistulae
    N82.8  Other female genital tract fistulae
    N82.9  Female genital tract fistula, unspecified
  N83  Noninflammatory disorders of ovary, fallopian tube and broad ligament
    N83.0  Follicular cyst of ovary
    N83.1  Corpus luteum cyst
    N83.2  Other and unspecified ovarian cysts
    N83.3  Acquired atrophy of ovary and fallopian tube
    N83.4  Prolapse and hernia of ovary and fallopian tube
    N83.5  Torsion of ovary, ovarian pedicle and fallopian tube
    N83.6  Haematosalpinx
    N83.7  Haematoma of broad ligament
    N83.8  Other noninflammatory disorders of ovary, fallopian tube and broad ligament
    N83.9  Noninflammatory disorder of ovary, fallopian tube and broad ligament, unspecified
  N84  Polyp of female genital tract
    N84.0  Polyp of corpus uteri
    N84.1  Polyp of cervix uteri
    N84.2  Polyp of vagina
    N84.3  Polyp of vulva
    N84.8  Polyp of other parts of female genital tract
    N84.9  Polyp of female genital tract, unspecified
  N85  Other noninflammatory disorders of uterus, except cervix
    N85.0  Endometrial glandular hyperplasia
    N85.1  Endometrial adenomatous hyperplasia
    N85.2  Hypertrophy of uterus
    N85.3  Subinvolution of uterus
    N85.4  Malposition of uterus
    N85.5  Inversion of uterus
    N85.6  Intrauterine synechiae
    N85.7  Haematometra
    N85.8  Other specified noninflammatory disorders of uterus
    N85.9  Noninflammatory disorder of uterus, unspecified
  N86  Erosion and ectropion of cervix uteri
  N87  Dysplasia of cervix uteri
    N87.0  Mild cervical dysplasia
    N87.1  Moderate cervical dysplasia
    N87.2  Severe cervical dysplasia, not elsewhere classified
    N87.9  Dysplasia of cervix uteri, unspecified
  N88  Other noninflammatory disorders of cervix uteri
    N88.0  Leukoplakia of cervix uteri
    N88.1  Old laceration of cervix uteri
    N88.2  Stricture and stenosis of cervix uteri
    N88.3  Incompetence of cervix uteri
    N88.4  Hypertrophic elongation of cervix uteri
    N88.8  Other specified noninflammatory disorders of cervix uteri
    N88.9  Noninflammatory disorder of cervix uteri, unspecified
  N89  Other noninflammatory disorders of vagina
    N89.0  Mild vaginal dysplasia
    N89.1  Moderate vaginal dysplasia
    N89.2  Severe vaginal dysplasia, not elsewhere classified
    N89.3  Dysplasia of vagina, unspecified
    N89.4  Leukoplakia of vagina
    N89.5  Stricture and atresia of vagina
    N89.6  Tight hymenal ring
    N89.7  Haematocolpos
    N89.8  Other specified noninflammatory disorders of vagina
    N89.9  Noninflammatory disorder of vagina, unspecified
  N90  Other noninflammatory disorders of vulva and perineum
    N90.0  Mild vulvar dysplasia
    N90.1  Moderate vulvar dysplasia
    N90.2  Severe vulvar dysplasia, not elsewhere classified
    N90.3  Dysplasia of vulva, unspecified
    N90.4  Leukoplakia of vulva
    N90.5  Atrophy of vulva
    N90.6  Hypertrophy of vulva
    N90.7  Vulvar cyst
    N90.8  Other specified noninflammatory disorders of vulva and perineum
    N90.9  Noninflammatory disorder of vulva and perineum, unspecified
  N91  Absent, scanty and rare menstruation
    N91.0  Primary amenorrhoea
    N91.1  Secondary amenorrhoea
    N91.2  Amenorrhoea, unspecified
    N91.3  Primary oligomenorrhoea
    N91.4  Secondary oligomenorrhoea
    N91.5  Oligomenorrhoea, unspecified
  N92  Excessive, frequent and irregular menstruation
    N92.0  Excessive and frequent menstruation with regular cycle
    N92.1  Excessive and frequent menstruation with irregular cycle
    N92.2  Excessive menstruation at puberty
    N92.3  Ovulation bleeding
    N92.4  Excessive bleeding in the premenopausal period
    N92.5  Other specified irregular menstruation
    N92.6  Irregular menstruation, unspecified
  N93  Other abnormal uterine and vaginal bleeding
    N93.0  Postcoital and contact bleeding
    N93.8  Other specified abnormal uterine and vaginal bleeding
    N93.9  Abnormal uterine and vaginal bleeding, unspecified
  N94  Pain and other conditions associated with female genital organs and menstrual cycle
    N94.0  Mittelschmerz
    N94.1  Dyspareunia
    N94.2  Vaginismus
    N94.3  Premenstrual tension syndrome
    N94.4  Primary dysmenorrhoea
    N94.5  Secondary dysmenorrhoea
    N94.6  Dysmenorrhoea, unspecified
    N94.8  Other specified conditions associated with female genital organs and menstrual cycle
    N94.9  Unspecified condition associated with female genital organs and menstrual cycle
  N95  Menopausal and other perimenopausal disorders
    N95.0  Postmenopausal bleeding
    N95.1  Menopausal and female climacteric states
    N95.2  Postmenopausal atrophic vaginitis
    N95.3  States associated with artificial menopause
    N95.8  Other specified menopausal and perimenopausal disorders
    N95.9  Menopausal and perimenopausal disorder, unspecified
  N96  Habitual aborter
  N97  Female infertility
    N97.0  Female infertility associated with anovulation
    N97.1  Female infertility of tubal origin
    N97.2  Female infertility of uterine origin
    N97.3  Female infertility of cervical origin
    N97.4  Female infertility associated with male factors
    N97.8  Female infertility of other origin
    N97.9  Female infertility, unspecified
  N98  Complications associated with artificial fertilization
    N98.0  Infection associated with artificial insemination
    N98.1  Hyperstimulation of ovaries
    N98.2  Complications of attempted introduction of fertilized ovum following in vitro fertilization
    N98.3  Complications of attempted introduction of embryo in embryo transfer
    N98.8  Other complications associated with artificial fertilization
    N98.9  Complication associated with artificial fertilization, unspecified
N99-N99  Other disorders of the genitourinary system
  N99  Postprocedural disorders of genitourinary system, not elsewhere classified
    N99.0  Postprocedural renal failure
    N99.1  Postprocedural urethral stricture
    N99.2  Postoperative adhesions of vagina
    N99.3  Prolapse of vaginal vault after hysterectomy
    N99.4  Postprocedural pelvic peritoneal adhesions
    N99.5  Malfunction of external stoma of urinary tract
    N99.8  Other postprocedural disorders of genitourinary system
    N99.9  Postprocedural disorder of genitourinary system, unspecified

15. Pregnancy, childbirth and the puerperium (O00-O99)
O00-O08  Pregnancy with abortive outcome
  O00  Ectopic pregnancy
    O00.0  Abdominal pregnancy
    O00.1  Tubal pregnancy
    O00.2  Ovarian pregnancy
    O00.8  Other ectopic pregnancy
    O00.9  Ectopic pregnancy, unspecified
  O01  Hydatidiform mole
    O01.0  Classical hydatidiform mole
    O01.1  Incomplete and partial hydatidiform mole
    O01.9  Hydatidiform mole, unspecified
  O02  Other abnormal products of conception
    O02.0  Blighted ovum and nonhydatidiform mole
    O02.1  Missed abortion
    O02.8  Other specified abnormal products of conception
    O02.9  Abnormal product of conception, unspecified
  O03  Spontaneous abortion
    O03.0  Spontaneous abortion: Incomplete, complicated by genital tract and pelvic infection
    O03.1  Spontaneous abortion: Incomplete, complicated by delayed or excessive haemorrhage
    O03.2  Spontaneous abortion: Incomplete, complicated by embolism
    O03.3  Spontaneous abortion: Incomplete, with other and unspecified complications
    O03.4  Spontaneous abortion: Incomplete, without complication
    O03.5  Spontaneous abortion: Complete or unspecified, complicated by genital tract and pelvic infection
    O03.6  Spontaneous abortion: Complete or unspecified, complicated by delayed or excessive haemorrhage
    O03.7  Spontaneous abortion: Complete or unspecified, complicated by embolism
    O03.8  Spontaneous abortion: Complete or unspecified, with other and unspecified complications
    O03.9  Spontaneous abortion: Complete or unspecified, without complication
  O04  Medical abortion
    O04.0  Medical abortion: Incomplete, complicated by genital tract and pelvic infection
    O04.1  Medical abortion: Incomplete, complicated by delayed or excessive haemorrhage
    O04.2  Medical abortion: Incomplete, complicated by embolism
    O04.3  Medical abortion: Incomplete, with other and unspecified complications
    O04.4  Medical abortion: Incomplete, without complication
    O04.5  Medical abortion: Complete or unspecified, complicated by genital tract and pelvic infection
    O04.6  Medical abortion: Complete or unspecified, complicated by delayed or excessive haemorrhage
    O04.7  Medical abortion: Complete or unspecified, complicated by embolism
    O04.8  Medical abortion: Complete or unspecified, with other and unspecified complications
    O04.9  Medical abortion: Complete or unspecified, without complication
  O05  Other abortion
    O05.0  Other abortion: Incomplete, complicated by genital tract and pelvic infection
    O05.1  Other abortion: Incomplete, complicated by delayed or excessive haemorrhage
    O05.2  Other abortion: Incomplete, complicated by embolism
    O05.3  Other abortion: Incomplete, with other and unspecified complications
    O05.4  Other abortion: Incomplete, without complication
    O05.5  Other abortion: Complete or unspecified, complicated by genital tract and pelvic infection
    O05.6  Other abortion: Complete or unspecified, complicated by delayed or excessive haemorrhage
    O05.7  Other abortion: Complete or unspecified, complicated by embolism
    O05.8  Other abortion: Complete or unspecified, with other and unspecified complications
    O05.9  Other abortion: Complete or unspecified, without complication
  O06  Unspecified abortion
    O06.0  Unspecified abortion: Incomplete, complicated by genital tract and pelvic infection
    O06.1  Unspecified abortion: Incomplete, complicated by delayed or excessive haemorrhage
    O06.2  Unspecified abortion: Incomplete, complicated by embolism
    O06.3  Unspecified abortion: Incomplete, with other and unspecified complications
    O06.4  Unspecified abortion: Incomplete, without complication
    O06.5  Unspecified abortion: Complete or unspecified, complicated by genital tract and pelvic infection
    O06.6  Unspecified abortion: Complete or unspecified, complicated by delayed or excessive haemorrhage
    O06.7  Unspecified abortion: Complete or unspecified, complicated by embolism
    O06.8  Unspecified abortion: Complete or unspecified, with other and unspecified complications
    O06.9  Unspecified abortion: Complete or unspecified, without complication
  O07  Failed attempted abortion
    O07.0  Failed medical abortion, complicated by genital tract and pelvic infection
    O07.1  Failed medical abortion, complicated by delayed or excessive haemorrhage
    O07.2  Failed medical abortion, complicated by embolism
    O07.3  Failed medical abortion, with other and unspecified complications
    O07.4  Failed medical abortion, without complication
    O07.5  Other and unspecified failed attempted abortion, complicated by genital tract and pelvic infection
    O07.6  Other and unspecified failed attempted abortion, complicated by delayed or excessive haemorrhage
    O07.7  Other and unspecified failed attempted abortion, complicated by embolism
    O07.8  Other and unspecified failed attempted abortion, with other and unspecified complications
    O07.9  Other and unspecified failed attempted abortion, without complication
  O08  Complications following abortion and ectopic and molar pregnancy
    O08.0  Genital tract and pelvic infection following abortion and ectopic and molar pregnancy
    O08.1  Delayed or excessive haemorrhage following abortion and ectopic and molar pregnancy
    O08.2  Embolism following abortion and ectopic and molar pregnancy
    O08.3  Shock following abortion and ectopic and molar pregnancy
    O08.4  Renal failure following abortion and ectopic and molar pregnancy
    O08.5  Metabolic disorders following abortion and ectopic and molar pregnancy
    O08.6  Damage to pelvic organs and tissues following abortion and ectopic and molar pregnancy
    O08.7  Other venous complications following abortion and ectopic and molar pregnancy
    O08.8  Other complications following abortion and ectopic and molar pregnancy
    O08.9  Complication following abortion and ectopic and molar pregnancy, unspecified
O10-O16  Oedema, proteinuria and hypertensive disorders in pregnancy, childbirth and the puerperium
  O10  Pre-existing hypertension complicating pregnancy, childbirth and the puerperium
    O10.0  Pre-existing essential hypertension complicating pregnancy, childbirth and the puerperium
    O10.1  Pre-existing hypertensive heart disease complicating pregnancy, childbirth and the puerperium
    O10.2  Pre-existing hypertensive renal disease complicating pregnancy, childbirth and the puerperium
    O10.3  Pre-existing hypertensive heart and renal disease complicating pregnancy, childbirth and the puerperium
    O10.4  Pre-existing secondary hypertension complicating pregnancy, childbirth and the puerperium
    O10.9  Unspecified pre-existing hypertension complicating pregnancy, childbirth and the puerperium
  O11  Pre-existing hypertensive disorder with superimposed proteinuria
  O12  Gestational [pregnancy-induced] oedema and proteinuria without hypertension
    O12.0  Gestational oedema
    O12.1  Gestational proteinuria
    O12.2  Gestational oedema with proteinuria
  O13  Gestational [pregnancy-induced] hypertension without significant proteinuria
  O14  Gestational [pregnancy-induced] hypertension with significant proteinuria
    O14.0  Moderate pre-eclampsia
    O14.1  Severe pre-eclampsia
    O14.2  HELLP syndrome
    O14.9  Pre-eclampsia, unspecified
  O15  Eclampsia
    O15.0  Eclampsia in pregnancy
    O15.1  Eclampsia in labour
    O15.2  Eclampsia in the puerperium
    O15.9  Eclampsia, unspecified as to time period
  O16  Unspecified maternal hypertension
O20-O29  Other maternal disorders predominantly related to pregnancy
  O20  Haemorrhage in early pregnancy
    O20.0  Threatened abortion
    O20.8  Other haemorrhage in early pregnancy
    O20.9  Haemorrhage in early pregnancy, unspecified
  O21  Excessive vomiting in pregnancy
    O21.0  Mild hyperemesis gravidarum
    O21.1  Hyperemesis gravidarum with metabolic disturbance
    O21.2  Late vomiting of pregnancy
    O21.8  Other vomiting complicating pregnancy
    O21.9  Vomiting of pregnancy, unspecified
  O22  Venous complications in pregnancy
    O22.0  Varicose veins of lower extremity in pregnancy
    O22.1  Genital varices in pregnancy
    O22.2  Superficial thrombophlebitis in pregnancy
    O22.3  Deep phlebothrombosis in pregnancy
    O22.4  Haemorrhoids in pregnancy
    O22.5  Cerebral venous thrombosis in pregnancy
    O22.8  Other venous complications in pregnancy
    O22.9  Venous complication in pregnancy, unspecified
  O23  Infections of genitourinary tract in pregnancy
    O23.0  Infections of kidney in pregnancy
    O23.1  Infections of bladder in pregnancy
    O23.2  Infections of urethra in pregnancy
    O23.3  Infections of other parts of urinary tract in pregnancy
    O23.4  Unspecified infection of urinary tract in pregnancy
    O23.5  Infections of the genital tract in pregnancy
    O23.9  Other and unspecified genitourinary tract infection in pregnancy
  O24  Diabetes mellitus in pregnancy
    O24.0  Diabetes mellitus in pregnancy: Pre-existing diabetes mellitus, insulin-dependent
    O24.1  Diabetes mellitus in pregnancy: Pre-existing diabetes mellitus, non-insulin-dependent
    O24.2  Diabetes mellitus in pregnancy: Pre-existing malnutrition-related diabetes mellitus
    O24.3  Diabetes mellitus in pregnancy: Pre-existing diabetes mellitus, unspecified
    O24.4  Diabetes mellitus arising in pregnancy
    O24.9  Diabetes mellitus in pregnancy, unspecified
  O25  Malnutrition in pregnancy
  O26  Maternal care for other conditions predominantly related to pregnancy
    O26.0  Excessive weight gain in pregnancy
    O26.1  Low weight gain in pregnancy
    O26.2  Pregnancy care of habitual aborter
    O26.3  Retained intrauterine contraceptive device in pregnancy
    O26.4  Herpes gestationis
    O26.5  Maternal hypotension syndrome
    O26.6  Liver disorders in pregnancy, childbirth and the puerperium
    O26.7  Subluxation of symphysis (pubis) in pregnancy, childbirth and the puerperium
    O26.8  Other specified pregnancy-related conditions
    O26.9  Pregnancy-related condition, unspecified
  O28  Abnormal findings on antenatal screening of mother
    O28.0  Abnormal haematological finding on antenatal screening of mother
    O28.1  Abnormal biochemical finding on antenatal screening of mother
    O28.2  Abnormal cytological finding on antenatal screening of mother
    O28.3  Abnormal ultrasonic finding on antenatal screening of mother
    O28.4  Abnormal radiological finding on antenatal screening of mother
    O28.5  Abnormal chromosomal and genetic finding on antenatal screening of mother
    O28.8  Other abnormal findings on antenatal screening of mother
    O28.9  Abnormal finding on antenatal screening of mother, unspecified
  O29  Complications of anaesthesia during pregnancy
    O29.0  Pulmonary complications of anaesthesia during pregnancy
    O29.1  Cardiac complications of anaesthesia during pregnancy
    O29.2  Central nervous system complications of anaesthesia during pregnancy
    O29.3  Toxic reaction to local anaesthesia during pregnancy
    O29.4  Spinal and epidural anaesthesia-induced headache during pregnancy
    O29.5  Other complications of spinal and epidural anaesthesia during pregnancy
    O29.6  Failed or difficult intubation during pregnancy
    O29.8  Other complications of anaesthesia during pregnancy
    O29.9  Complication of anaesthesia during pregnancy, unspecified
O30-O48  Maternal care related to the fetus and amniotic cavity and possible delivery problems
  O30  Multiple gestation
    O30.0  Twin pregnancy
    O30.1  Triplet pregnancy
    O30.2  Quadruplet pregnancy
    O30.8  Other multiple gestation
    O30.9  Multiple gestation, unspecified
  O31  Complications specific to multiple gestation
    O31.0  Papyraceous fetus
    O31.1  Continuing pregnancy after abortion of one fetus or more
    O31.2  Continuing pregnancy after intrauterine death of one fetus or more
    O31.8  Other complications specific to multiple gestation
  O32  Maternal care for known or suspected malpresentation of fetus
    O32.0  Maternal care for unstable lie
    O32.1  Maternal care for breech presentation
    O32.2  Maternal care for transverse and oblique lie
    O32.3  Maternal care for face, brow and chin presentation
    O32.4  Maternal care for high head at term
    O32.5  Maternal care for multiple gestation with malpresentation of one fetus or more
    O32.6  Maternal care for compound presentation
    O32.8  Maternal care for other malpresentation of fetus
    O32.9  Maternal care for malpresentation of fetus, unspecified
  O33  Maternal care for known or suspected disproportion
    O33.0  Maternal care for disproportion due to deformity of maternal pelvic bones
    O33.1  Maternal care for disproportion due to generally contracted pelvis
    O33.2  Maternal care for disproportion due to inlet contraction of pelvis
    O33.3  Maternal care for disproportion due to outlet contraction of pelvis
    O33.4  Maternal care for disproportion of mixed maternal and fetal origin
    O33.5  Maternal care for disproportion due to unusually large fetus
    O33.6  Maternal care for disproportion due to hydrocephalic fetus
    O33.7  Maternal care for disproportion due to other fetal deformities
    O33.8  Maternal care for disproportion of other origin
    O33.9  Maternal care for disproportion, unspecified
  O34  Maternal care for known or suspected abnormality of pelvic organs
    O34.0  Maternal care for congenital malformation of uterus
    O34.1  Maternal care for tumour of corpus uteri
    O34.2  Maternal care due to uterine scar from previous surgery
    O34.3  Maternal care for cervical incompetence
    O34.4  Maternal care for other abnormalities of cervix
    O34.5  Maternal care for other abnormalities of gravid uterus
    O34.6  Maternal care for abnormality of vagina
    O34.7  Maternal care for abnormality of vulva and perineum
    O34.8  Maternal care for other abnormalities of pelvic organs
    O34.9  Maternal care for abnormality of pelvic organ, unspecified
  O35  Maternal care for known or suspected fetal abnormality and damage
    O35.0  Maternal care for (suspected) central nervous system malformation in fetus
    O35.1  Maternal care for (suspected) chromosomal abnormality in fetus
    O35.2  Maternal care for (suspected) hereditary disease in fetus
    O35.3  Maternal care for (suspected) damage to fetus from viral disease in mother
    O35.4  Maternal care for (suspected) damage to fetus from alcohol
    O35.5  Maternal care for (suspected) damage to fetus by drugs
    O35.6  Maternal care for (suspected) damage to fetus by radiation
    O35.7  Maternal care for (suspected) damage to fetus by other medical procedures
    O35.8  Maternal care for other (suspected) fetal abnormality and damage
    O35.9  Maternal care for (suspected) fetal abnormality and damage, unspecified
  O36  Maternal care for other known or suspected fetal problems
    O36.0  Maternal care for rhesus isoimmunization
    O36.1  Maternal care for other isoimmunization
    O36.2  Maternal care for hydrops fetalis
    O36.3  Maternal care for signs of fetal hypoxia
    O36.4  Maternal care for intrauterine death
    O36.5  Maternal care for poor fetal growth
    O36.6  Maternal care for excessive fetal growth
    O36.7  Maternal care for viable fetus in abdominal pregnancy
    O36.8  Maternal care for other specified fetal problems
    O36.9  Maternal care for fetal problem, unspecified
  O40  Polyhydramnios
  O41  Other disorders of amniotic fluid and membranes
    O41.0  Oligohydramnios
    O41.1  Infection of amniotic sac and membranes
    O41.8  Other specified disorders of amniotic fluid and membranes
    O41.9  Disorder of amniotic fluid and membranes, unspecified
  O42  Premature rupture of membranes
    O42.0  Premature rupture of membranes, onset of labour within 24 hours
    O42.1  Premature rupture of membranes, onset of labour after 24 hours
    O42.2  Premature rupture of membranes, labour delayed by therapy
    O42.9  Premature rupture of membranes, unspecified
  O43  Placental disorders
    O43.0  Placental transfusion syndromes
    O43.1  Malformation of placenta
    O43.2  Morbidly adherent placenta
    O43.8  Other placental disorders
    O43.9  Placental disorder, unspecified
  O44  Placenta praevia
    O44.0  Placenta praevia specified as without haemorrhage
    O44.1  Placenta praevia with haemorrhage
  O45  Premature separation of placenta [abruptio placentae]
    O45.0  Premature separation of placenta with coagulation defect
    O45.8  Other premature separation of placenta
    O45.9  Premature separation of placenta, unspecified
  O46  Antepartum haemorrhage, not elsewhere classified
    O46.0  Antepartum haemorrhage with coagulation defect
    O46.8  Other antepartum haemorrhage
    O46.9  Antepartum haemorrhage, unspecified
  O47  False labour
    O47.0  False labour before 37 completed weeks of gestation
    O47.1  False labour at or after 37 completed weeks of gestation
    O47.9  False labour, unspecified
  O48  Prolonged pregnancy
O60-O75  Complications of labour and delivery
  O60  Preterm labour and delivery
    O60.0  Preterm labour without delivery
    O60.1  Preterm spontaneous labour with preterm delivery
    O60.2  Preterm spontaneous labour with term delivery
    O60.3  Preterm delivery without spontaneous labour
  O61  Failed induction of labour
    O61.0  Failed medical induction of labour
    O61.1  Failed instrumental induction of labour
    O61.8  Other failed induction of labour
    O61.9  Failed induction of labour, unspecified
  O62  Abnormalities of forces of labour
    O62.0  Primary inadequate contractions
    O62.1  Secondary uterine inertia
    O62.2  Other uterine inertia
    O62.3  Precipitate labour
    O62.4  Hypertonic, incoordinate, and prolonged uterine contractions
    O62.8  Other abnormalities of forces of labour
    O62.9  Abnormality of forces of labour, unspecified
  O63  Long labour
    O63.0  Prolonged first stage (of labour)
    O63.1  Prolonged second stage (of labour)
    O63.2  Delayed delivery of second twin, triplet, etc.
    O63.9  Long labour, unspecified
  O64  Obstructed labour due to malposition and malpresentation of fetus
    O64.0  Obstructed labour due to incomplete rotation of fetal head
    O64.1  Obstructed labour due to breech presentation
    O64.2  Obstructed labour due to face presentation
    O64.3  Obstructed labour due to brow presentation
    O64.4  Obstructed labour due to shoulder presentation
    O64.5  Obstructed labour due to compound presentation
    O64.8  Obstructed labour due to other malposition and malpresentation
    O64.9  Obstructed labour due to malposition and malpresentation, unspecified
  O65  Obstructed labour due to maternal pelvic abnormality
    O65.0  Obstructed labour due to deformed pelvis
    O65.1  Obstructed labour due to generally contracted pelvis
    O65.2  Obstructed labour due to pelvic inlet contraction
    O65.3  Obstructed labour due to pelvic outlet and mid-cavity contraction
    O65.4  Obstructed labour due to fetopelvic disproportion, unspecified
    O65.5  Obstructed labour due to abnormality of maternal pelvic organs
    O65.8  Obstructed labour due to other maternal pelvic abnormalities
    O65.9  Obstructed labour due to maternal pelvic abnormality, unspecified
  O66  Other obstructed labour
    O66.0  Obstructed labour due to shoulder dystocia
    O66.1  Obstructed labour due to locked twins
    O66.2  Obstructed labour due to unusually large fetus
    O66.3  Obstructed labour due to other abnormalities of fetus
    O66.4  Failed trial of labour, unspecified
    O66.5  Failed application of vacuum extractor and forceps, unspecified
    O66.8  Other specified obstructed labour
    O66.9  Obstructed labour, unspecified
  O67  Labour and delivery complicated by intrapartum haemorrhage, not elsewhere classified
    O67.0  Intrapartum haemorrhage with coagulation defect
    O67.8  Other intrapartum haemorrhage
    O67.9  Intrapartum haemorrhage, unspecified
  O68  Labour and delivery complicated by fetal stress [distress]
    O68.0  Labour and delivery complicated by fetal heart rate anomaly
    O68.1  Labour and delivery complicated by meconium in amniotic fluid
    O68.2  Labour and delivery complicated by fetal heart rate anomaly with meconium in amniotic fluid
    O68.3  Labour and delivery complicated by biochemical evidence of fetal stress
    O68.8  Labour and delivery complicated by other evidence of fetal stress
    O68.9  Labour and delivery complicated by fetal stress, unspecified
  O69  Labour and delivery complicated by umbilical cord complications
    O69.0  Labour and delivery complicated by prolapse of cord
    O69.1  Labour and delivery complicated by cord around neck, with compression
    O69.2  Labour and delivery complicated by other cord entanglement, with compression
    O69.3  Labour and delivery complicated by short cord
    O69.4  Labour and delivery complicated by vasa praevia
    O69.5  Labour and delivery complicated by vascular lesion of cord
    O69.8  Labour and delivery complicated by other cord complications
    O69.9  Labour and delivery complicated by cord complication, unspecified
  O70  Perineal laceration during delivery
    O70.0  First degree perineal laceration during delivery
    O70.1  Second degree perineal laceration during delivery
    O70.2  Third degree perineal laceration during delivery
    O70.3  Fourth degree perineal laceration during delivery
    O70.9  Perineal laceration during delivery, unspecified
  O71  Other obstetric trauma
    O71.0  Rupture of uterus before onset of labour
    O71.1  Rupture of uterus during labour
    O71.2  Postpartum inversion of uterus
    O71.3  Obstetric laceration of cervix
    O71.4  Obstetric high vaginal laceration alone
    O71.5  Other obstetric injury to pelvic organs
    O71.6  Obstetric damage to pelvic joints and ligaments
    O71.7  Obstetric haematoma of pelvis
    O71.8  Other specified obstetric trauma
    O71.9  Obstetric trauma, unspecified
  O72  Postpartum haemorrhage
    O72.0  Third-stage haemorrhage
    O72.1  Other immediate postpartum haemorrhage
    O72.2  Delayed and secondary postpartum haemorrhage
    O72.3  Postpartum coagulation defects
  O73  Retained placenta and membranes, without haemorrhage
    O73.0  Retained placenta without haemorrhage
    O73.1  Retained portions of placenta and membranes, without haemorrhage
  O74  Complications of anaesthesia during labour and delivery
    O74.0  Aspiration pneumonitis due to anaesthesia during labour and delivery
    O74.1  Other pulmonary complications of anaesthesia during labour and delivery
    O74.2  Cardiac complications of anaesthesia during labour and delivery
    O74.3  Central nervous system complications of anaesthesia during labour and delivery
    O74.4  Toxic reaction to local anaesthesia during labour and delivery
    O74.5  Spinal and epidural anaesthesia-induced headache during labour and delivery
    O74.6  Other complications of spinal and epidural anaesthesia during labour and delivery
    O74.7  Failed or difficult intubation during labour and delivery
    O74.8  Other complications of anaesthesia during labour and delivery
    O74.9  Complication of anaesthesia during labour and delivery, unspecified
  O75  Other complications of labour and delivery, not elsewhere classified
    O75.0  Maternal distress during labour and delivery
    O75.1  Shock during or following labour and delivery
    O75.2  Pyrexia during labour, not elsewhere classified
    O75.3  Other infection during labour
    O75.4  Other complications of obstetric surgery and procedures
    O75.5  Delayed delivery after artificial rupture of membranes
    O75.6  Delayed delivery after spontaneous or unspecified rupture of membranes
    O75.7  Vaginal delivery following previous caesarean section
    O75.8  Other specified complications of labour and delivery
    O75.9  Complication of labour and delivery, unspecified
O80-O84  Delivery
  O80  Single spontaneous delivery
    O80.0  Spontaneous vertex delivery
    O80.1  Spontaneous breech delivery
    O80.8  Other single spontaneous delivery
    O80.9  Single spontaneous delivery, unspecified
  O81  Single delivery by forceps and vacuum extractor
    O81.0  Low forceps delivery
    O81.1  Mid-cavity forceps delivery
    O81.2  Mid-cavity forceps with rotation
    O81.3  Other and unspecified forceps delivery
    O81.4  Vacuum extractor delivery
    O81.5  Delivery by combination of forceps and vacuum extractor
  O82  Single delivery by caesarean section
    O82.0  Delivery by elective caesarean section
    O82.1  Delivery by emergency caesarean section
    O82.2  Delivery by caesarean hysterectomy
    O82.8  Other single delivery by caesarean section
    O82.9  Delivery by caesarean section, unspecified
  O83  Other assisted single delivery
    O83.0  Breech extraction
    O83.1  Other assisted breech delivery
    O83.2  Other manipulation-assisted delivery
    O83.3  Delivery of viable fetus in abdominal pregnancy
    O83.4  Destructive operation for delivery
    O83.8  Other specified assisted single delivery
    O83.9  Assisted single delivery, unspecified
  O84  Multiple delivery
    O84.0  Multiple delivery, all spontaneous
    O84.1  Multiple delivery, all by forceps and vacuum extractor
    O84.2  Multiple delivery, all by caesarean section
    O84.8  Other multiple delivery
    O84.9  Multiple delivery, unspecified
O85-O92  Complications predominantly related to the puerperium
  O85  Puerperal sepsis
  O86  Other puerperal infections
    O86.0  Infection of obstetric surgical wound
    O86.1  Other infection of genital tract following delivery
    O86.2  Urinary tract infection following delivery
    O86.3  Other genitourinary tract infections following delivery
    O86.4  Pyrexia of unknown origin following delivery
    O86.8  Other specified puerperal infections
  O87  Venous complications in the puerperium
    O87.0  Superficial thrombophlebitis in the puerperium
    O87.1  Deep phlebothrombosis in the puerperium
    O87.2  Haemorrhoids in the puerperium
    O87.3  Cerebral venous thrombosis in the puerperium
    O87.8  Other venous complications in the puerperium
    O87.9  Venous complication in the puerperium, unspecified
  O88  Obstetric embolism
    O88.0  Obstetric air embolism
    O88.1  Amniotic fluid embolism
    O88.2  Obstetric blood-clot embolism
    O88.3  Obstetric pyaemic and septic embolism
    O88.8  Other obstetric embolism
  O89  Complications of anaesthesia during the puerperium
    O89.0  Pulmonary complications of anaesthesia during the puerperium
    O89.1  Cardiac complications of anaesthesia during the puerperium
    O89.2  Central nervous system complications of anaesthesia during the puerperium
    O89.3  Toxic reaction to local anaesthesia during the puerperium
    O89.4  Spinal and epidural anaesthesia-induced headache during the puerperium
    O89.5  Other complications of spinal and epidural anaesthesia during the puerperium
    O89.6  Failed or difficult intubation during the puerperium
    O89.8  Other complications of anaesthesia during the puerperium
    O89.9  Complication of anaesthesia during the puerperium, unspecified
  O90  Complications of the puerperium, not elsewhere classified
    O90.0  Disruption of caesarean section wound
    O90.1  Disruption of perineal obstetric wound
    O90.2  Haematoma of obstetric wound
    O90.3  Cardiomyopathy in the puerperium
    O90.4  Postpartum acute renal failure
    O90.5  Postpartum thyroiditis
    O90.8  Other complications of the puerperium, not elsewhere classified
    O90.9  Complication of the puerperium, unspecified
  O91  Infections of breast associated with childbirth
    O91.0  Infection of nipple associated with childbirth
    O91.1  Abscess of breast associated with childbirth
    O91.2  Nonpurulent mastitis associated with childbirth
  O92  Other disorders of breast and lactation associated with childbirth
    O92.0  Retracted nipple associated with childbirth
    O92.1  Cracked nipple associated with childbirth
    O92.2  Other and unspecified disorders of breast associated with childbirth
    O92.3  Agalactia
    O92.4  Hypogalactia
    O92.5  Suppressed lactation
    O92.6  Galactorrhoea
    O92.7  Other and unspecified disorders of lactation
O94-O99  Other obstetric conditions, not elsewhere classified
  O94  Sequelae of complication of pregnancy, childbirth and the puerperium
  O95  Obstetric death of unspecified cause
  O96  Death from any obstetric cause occurring more than 42 days but less than one year after delivery
    O96.0  Death from direct obstetric cause
    O96.1  Death from indirect obstetric cause
    O96.9  Death from unspecified obstetric cause
  O97  Death from sequelae of obstetric causes
    O97.0  Death from sequelae of direct obstetric cause
    O97.1  Death from sequelae of indirect obstetric cause
    O97.9  Death from sequelae of obstetric cause, unspecified
  O98  Maternal infectious and parasitic diseases classifiable elsewhere but complicating pregnancy, childbirth and the puerperium
    O98.0  Tuberculosis complicating pregnancy, childbirth and the puerperium
    O98.1  Syphilis complicating pregnancy, childbirth and the puerperium
    O98.2  Gonorrhoea complicating pregnancy, childbirth and the puerperium
    O98.3  Other infections with a predominantly sexual mode of transmission complicating pregnancy, childbirth and the puerperium
    O98.4  Viral hepatitis complicating pregnancy, childbirth and the puerperium
    O98.5  Other viral diseases complicating pregnancy, childbirth and the puerperium
    O98.6  Protozoal diseases complicating pregnancy, childbirth and the puerperium
    O98.7  Human immunodeficiency [HIV] disease complicating pregnancy, childbirth and the puerperium
    O98.8  Other maternal infectious and parasitic diseases complicating pregnancy, childbirth and the puerperium
    O98.9  Unspecified maternal infectious or parasitic disease complicating pregnancy, childbirth and the puerperium
  O99  Other maternal diseases classifiable elsewhere but complicating pregnancy, childbirth and the puerperium
    O99.0  Anaemia complicating pregnancy, childbirth and the puerperium
    O99.1  Other diseases of the blood and blood-forming organs and certain disorders involving the immune mechanism complicating pregnancy, childbirth and the puerperium
    O99.2  Endocrine, nutritional and metabolic diseases complicating pregnancy, childbirth and the puerperium
    O99.3  Mental disorders and diseases of the nervous system complicating pregnancy, childbirth and the puerperium
    O99.4  Diseases of the circulatory system complicating pregnancy, childbirth and the puerperium
    O99.5  Diseases of the respiratory system complicating pregnancy, childbirth and the puerperium
    O99.6  Diseases of the digestive system complicating pregnancy, childbirth and the puerperium
    O99.7  Diseases of the skin and subcutaneous tissue complicating pregnancy, childbirth and the puerperium
    O99.8  Other specified diseases and conditions complicating pregnancy, childbirth and the puerperium

16. Certain conditions originating in the perinatal period (P00-P96)
P00-P04  Fetus and newborn affected by maternal factors and by complications of pregnancy, labour and delivery
  P00  Fetus and newborn affected by maternal conditions that may be unrelated to present pregnancy
    P00.0  Fetus and newborn affected by maternal hypertensive disorders
    P00.1  Fetus and newborn affected by maternal renal and urinary tract diseases
    P00.2  Fetus and newborn affected by maternal infectious and parasitic diseases
    P00.3  Fetus and newborn affected by other maternal circulatory and respiratory diseases
    P00.4  Fetus and newborn affected by maternal nutritional disorders
    P00.5  Fetus and newborn affected by maternal injury
    P00.6  Fetus and newborn affected by surgical procedure on mother
    P00.7  Fetus and newborn affected by other medical procedures on mother, not elsewhere classified
    P00.8  Fetus and newborn affected by other maternal conditions
    P00.9  Fetus and newborn affected by unspecified maternal condition
  P01  Fetus and newborn affected by maternal complications of pregnancy
    P01.0  Fetus and newborn affected by incompetent cervix
    P01.1  Fetus and newborn affected by premature rupture of membranes
